Histidine metabolism in an organism that the file does not name
Subsystem of Published model iRS605_fixed, a genome-scale metabolic model of an organism that the file does not name. It holds 2 reactions.
The model file names no subsystems; reactions are grouped by the subsystem or pathway that their identifiers have in BiGG, VMH, KEGG or MetaCyc, so a group may be only a fragment of its pathway.

reaction | equation | compartment | EC | gene rule | PMID
HISDC: histidine decarboxylase | L-Histidine => CO2 + Histamine | cytosol | 4.1.1.22, 4.1.1.28 | - | -
PRPPS: phosphoribosylpyrophosphate synthetase | ATP + alpha-D-Ribose 5-phosphate <=> AMP + H+ + 5-Phospho-alpha-D-ribose 1-diphosphate | cytosol | 2.7.6.1 | - | -